ArcA regulon (part 1 of 3)
Escherichia coli K-12 MG1655, RegulonDB 14.5

ArcA is a dual transcriptional regulator for Anoxic redox control . It acts primarily as a negative transcriptional regulator under anaerobic conditions. ArcA represses operons involved in respiratory metabolism, including those that encode products such as the tricarboxylic acid cycle enzymes, enzymes of the glyoxylate shunt, and enzymes of the pathway for fatty acid degradation . In addition, ArcA acts as a repressor for rpoS transcription . ArcA also activates a few operons encoding proteins involved in fermentative metabolism . It has been identified as global repressor of carbon oxidation pathways . Microarray analyses have identified a large number of genes affected by ArcA and have revealed that the Arc system and the FNR regulatory network overlap to a much greater extent than previously estimated .

Encoded by: arcA
Also called: CpxC; Dye; FexA; Msp; Seg; SfrA; ArcA; dye resistance protein; ArcA response regulator
Active forms: DNA-binding transcriptional dual regulator ArcA-phosphorylated
Regulator type: transcription factor
Targets: 238 genes (72 activated, 154 repressed, 12 both)
Sequences: binding site in capitals, flanks in lower case

Regulated transcription units and genes:
- puuAP (promoter puuAp, sigma38): puuA, glutamate-putrescine ligase; ymjE, protein YmjE; puuP, putrescine:H+ symporter PuuP
    repressor when phosphorylated, site cgataaccggATTGTTCATTATATTttccatgctc at -165.0 from the transcription start; weak evidence (automated inference based on similarity to consensus sequences; gene expression analysis). PMID 16857675
- puuDRCBE (promoter puuDp, sigma38): puuD, γ-glutamyl-γ-aminobutyrate hydrolase; puuR, DNA-binding transcriptional repressor PuuR; puuC, γ-glutamyl-γ-aminobutyraldehyde dehydrogenase; puuB, γ-glutamylputrescine oxidase; puuE, 4-aminobutyrate aminotransferase PuuE
    repressor when phosphorylated, site gagcatggaaAATATAATGAACAATccggttatcg at 82.0 from the transcription start; weak evidence (automated inference based on similarity to consensus sequences; gene expression analysis). PMID 16857675
- ybdN (promoter ybdNp, sigma70): ybdN, putative PAPS reductase/DUF3440 domain-containing protein YbdN
    activator when phosphorylated, site acagtgtttaCTTTATAATTAACAGacttatctca at 64.5 from the transcription start; weak evidence (automated inference based on similarity to consensus sequences). PMID 16857675
- iraM (promoter iraMp1): iraM, anti-adaptor protein IraM
    activator when phosphorylated, site tataagccatCATTTTAATTAATTTatttttttga at -16.5 from the transcription start; weak evidence (automated inference based on similarity to consensus sequences). PMID 16857675
    activator when phosphorylated, site ataaaggctaTGTTTTAATTACAGGatgttcagtc at -170.5 from the transcription start; weak evidence (automated inference based on similarity to consensus sequences). PMID 16857675
- fadH (promoter fadHp): fadH, 2,4-dienoyl-CoA reductase
    repressor when phosphorylated, site tccgaccacaTAACAATTATTTTACatactggaca at 19.0 from the transcription start; strong evidence (a person inferred or reviewed a computer inference of sequence function based on similarity to a consensus sequence.; automated inference based on sequence pattern discovery; high-throughput chip-chip evidence; gene expression analysis; high-throughput expression microarray evidence). PMID 16849788, 20622065, 24699140
- arcZ (promoter arcZp): arcZ, small regulatory RNA ArcZ
    repressor when phosphorylated, site aactgattcaTGTAACAAATCATTTaagttttgct at -29.0 from the transcription start; weak evidence (a person inferred or reviewed a computer inference of sequence function based on similarity to a consensus sequence.; gene expression analysis). PMID 20683441
- citCDEFXG (promoter citCp1): citC, citrate lyase synthetase; citD, citrate lyase acyl carrier protein; citE, citrate lyase β subunit; citF, citrate lyase α subunit; citX, apo-citrate lyase phosphoribosyl-dephospho-CoA transferase; citG, triphosphoribosyl-dephospho-CoA synthase
    repressor when phosphorylated, site ttcgttgcaaATCGATAACAacatgcacct at 64.5 from the transcription start; weak evidence (automated inference based on similarity to consensus sequences). PMID 22101843
- dpiBA (promoter dpiBp1): dpiB, sensor histidine kinase DpiB; dpiA, DNA-binding transcriptional dual regulator DpiA
    activator when phosphorylated, site aggtgcatgtTGTTATCGATttgcaacgaa at -95.5 from the transcription start; weak evidence (automated inference based on similarity to consensus sequences). PMID 22101843
- hyaABCDEF (promoter hyaAp, sigma70): hyaA, hydrogenase 1 small subunit; hyaB, hydrogenase 1 large subunit; hyaC, hydrogenase 1 cytochrome b subunit; hyaD, putative hydrogenase 1 maturation protease HyaD; hyaE, putative HyaA chaperone; hyaF, protein HyaF
    activator when phosphorylated, site gtgcaaaagtTTCACTACGCTTTATTAACAATactttctggc at -7.5 from the transcription start; strong evidence (a person inferred or reviewed a computer inference of sequence function based on similarity to a consensus sequence.; binding of purified proteins; gene expression analysis). PMID 23065979
    activator when phosphorylated, site aaaaataggtCCATTTTTATCGCTAaaagataaat at -67.0 from the transcription start; weak evidence (a person inferred or reviewed a computer inference of sequence function based on similarity to a consensus sequence.; gene expression analysis). PMID 10537212, 8071220
- gadEF (promoter gadEp3, sigma70): gadE, DNA-binding transcriptional activator GadE; gadF, small regulatory RNA GadF
    activator when phosphorylated; strong evidence (binding of purified proteins; gene expression analysis). PMID 23874328
- gadEF (promoter gadEp1, sigma38): gadE, DNA-binding transcriptional activator GadE; gadF, small regulatory RNA GadF
    activator when phosphorylated; strong evidence (binding of purified proteins; gene expression analysis). PMID 23874328
- ompW (promoter ompWp): ompW, outer membrane protein W
    repressor when phosphorylated, site tgtaggtataTTCGTCACGTTTTTATAAccataacgac at 1.5 from the transcription start; strong evidence (automated inference based on similarity to consensus sequences; binding of purified proteins; gene expression analysis). PMID 27303386, 24146625
- appY (promoter appYp2, sigma38): appY, DLP12 prophage; DNA-binding transcriptional activator AppY
    activator when phosphorylated, site agtgagtttaTGTTAATAAAaagcatagta at -197.0 from the transcription start; weak evidence (automated inference based on similarity to consensus sequences). PMID 8892825
- rsd (promoter rsdp2, sigma70): rsd, regulator of sigma D
    repressor when phosphorylated; strong evidence (high-throughput genomic selex-chip evidence; binding of purified proteins; gene expression analysis). PMID 30225374
- rmf (promoter rmfp): rmf, ribosome modulation factor
    repressor when phosphorylated; strong evidence (high-throughput genomic selex-chip evidence; binding of purified proteins; gene expression analysis). PMID 30225374
- dsbB: dsbB, protein thiol:quinone oxidoreductase DsbB
    activator when phosphorylated, site ggctggatagCAACGCTTTGATAACaacttaccgg at -149.0 from the first gene; strong evidence (automated inference based on sequence pattern discovery; high-throughput chip-chip evidence; high-throughput expression microarray evidence). PMID 24699140
- ynaJ: ynaJ, DUF2534 domain-containing protein YnaJ
    repressor when phosphorylated, site catggtattgTTACGTTTAGGTAACaagaaatttg at -37.0 from the first gene; strong evidence (automated inference based on sequence pattern discovery; high-throughput chip-chip evidence; high-throughput expression microarray evidence). PMID 24699140
- mqo: mqo, malate:quinone oxidoreductase
    repressor when phosphorylated, site tttaaatgttGTTACTTAAGTGTTAccgttgatgc at -68.0 from the first gene; strong evidence (automated inference based on sequence pattern discovery; high-throughput chip-chip evidence; high-throughput expression microarray evidence; high-throughput genomic selex-chip evidence). PMID 24699140, 30225374
- ndk: ndk, nucleoside diphosphate kinase
    repressor when phosphorylated, site ctcattttatTTTAAAAAAATGTTAccttcatcaa at -103.0 from the first gene; strong evidence (automated inference based on sequence pattern discovery; high-throughput chip-chip evidence; high-throughput expression microarray evidence; high-throughput genomic selex-chip evidence). PMID 24699140, 30225374
- yfiF: yfiF, putative methyltransferase YfiF
    activator when phosphorylated, site acgccggtatGTTTCTAATATGTTAcatattatcg at -150.0 from the first gene; strong evidence (automated inference based on sequence pattern discovery; high-throughput chip-chip evidence; high-throughput expression microarray evidence). PMID 24699140
- kgtP: kgtP, α-ketoglutarate:H+ symporter
    repressor when phosphorylated, site aacaaatgtaTAATATTTCCTTTACaaaaaaaata at -68.0 from the first gene; strong evidence (automated inference based on sequence pattern discovery; high-throughput chip-chip evidence; high-throughput expression microarray evidence). PMID 24699140
- pncB: pncB, nicotinate phosphoribosyltransferase
    activator when phosphorylated, site gcctttattgCTACATTTTTATAACatacaccgcg at -152.0 from the first gene; strong evidence (automated inference based on sequence pattern discovery; high-throughput chip-chip evidence; high-throughput expression microarray evidence). PMID 24699140
- yhjE: yhjE, putative transporter YhjE
    repressor when phosphorylated, site atccagttggTAACTTTTATTTAACctgaaaccag at -194.0 from the first gene; strong evidence (automated inference based on sequence pattern discovery; high-throughput chip-chip evidence; high-throughput expression microarray evidence). PMID 24699140
- yhgE: yhgE, putative transport protein YhgE
    activator when phosphorylated, site ttctcaaaagGTTAAATCTTGGTTTatatggcggg at -180.0 from the first gene; strong evidence (automated inference based on sequence pattern discovery; high-throughput chip-chip evidence; high-throughput expression microarray evidence). PMID 24699140
- acpP: acpP, acyl carrier protein
    activator when phosphorylated, site tgcaaattttTCAACATTTTATACActacgaaaac at -55.0 from the first gene; strong evidence (automated inference based on sequence pattern discovery; high-throughput chip-chip evidence; high-throughput expression microarray evidence). PMID 24699140
- aldA: aldA, aldehyde dehydrogenase A
    repressor when phosphorylated, site tcaccgaaaaCAAACATATAAATCAcaggagtcgc at -20.0 from the first gene; strong evidence (automated inference based on sequence pattern discovery; high-throughput chip-chip evidence; high-throughput expression microarray evidence; high-throughput genomic selex-chip evidence). PMID 24699140, 30225374
- arcA: arcA, DNA-binding transcriptional dual regulator ArcA
    activator when phosphorylated, site cgatgatttcATCAAACTGTTAACGtgctacaatt at -313.0 from the first gene; strong evidence (automated inference based on sequence pattern discovery; high-throughput chip-chip evidence; high-throughput expression microarray evidence). PMID 24699140
    activator when phosphorylated, site attcaccacgTTTATTAGTTGTATGatgcaactag at -390.0 from the first gene; strong evidence (automated inference based on sequence pattern discovery; high-throughput chip-chip evidence; high-throughput expression microarray evidence). PMID 24699140
- argR: argR, DNA-binding transcriptional dual regulator ArgR
    activator when phosphorylated, site catcaatttgATAACAATTAATTTActtttaagca at -179.0 from the first gene; strong evidence (automated inference based on sequence pattern discovery; high-throughput chip-chip evidence; high-throughput expression microarray evidence; high-throughput genomic selex-chip evidence). PMID 24699140, 30225374
    activator when phosphorylated, site agccaaaacaACATCAATTTGATAAcaattaattt at -190.0 from the first gene; strong evidence (automated inference based on sequence pattern discovery; high-throughput chip-chip evidence; high-throughput expression microarray evidence; high-throughput genomic selex-chip evidence). PMID 24699140, 30225374
- argT: argT, lysine/arginine/ornithine ABC transporter periplasmic binding protein
    repressor when phosphorylated, site acaataatgcAACGTCTTATTAACAtatttaacgt at -126.0 from the first gene; strong evidence (automated inference based on sequence pattern discovery; high-throughput chip-chip evidence; high-throughput expression microarray evidence; high-throughput dna affinity purification (dap) sequencing; high-throughput genomic selex-chip evidence). PMID 24699140, 34824476, 30225374
- carA: carA, carbamoyl-phosphate synthetase small subunit
    activator when phosphorylated, site cttctgttttTGTTGTTTTAATGTAaattttgacc at -304.0 from the first gene; strong evidence (automated inference based on sequence pattern discovery; high-throughput chip-chip evidence; high-throughput expression microarray evidence). PMID 24699140
- glaH: glaH, glutarate dioxygenase GlaH
    repressor when phosphorylated, site gttgcttttgATCACAATAAGAAAAcaatatgtcg at -117.0 from the first gene; strong evidence (automated inference based on sequence pattern discovery; high-throughput chip-chip evidence; high-throughput expression microarray evidence; high-throughput genomic selex-chip evidence). PMID 24699140, 30225374
    repressor when phosphorylated, site ctacgttaaaTGTTACTAATTTGTTgcttttgatc at -139.0 from the first gene; strong evidence (automated inference based on sequence pattern discovery; high-throughput chip-chip evidence; high-throughput expression microarray evidence; high-throughput genomic selex-chip evidence). PMID 24699140, 30225374
- cycA: cycA, D-serine/alanine/glycine:H+symporter
    repressor when phosphorylated, site acactcacttTAAACATAAAATTAAcattagatct at -146.0 from the first gene; strong evidence (automated inference based on sequence pattern discovery; high-throughput chip-chip evidence; high-throughput expression microarray evidence). PMID 24699140
- cydA: cydA, cytochrome bd-I subunit 1
    activator when phosphorylated, site tgagtttttaTTAACATGTTTGCAAcctttcttta at -145.0 from the first gene; strong evidence (automated inference based on sequence pattern discovery; high-throughput chip-chip evidence; high-throughput expression microarray evidence). PMID 24699140
    activator when phosphorylated, site gattttgcggCGTAATATATACGTGggatcaattt at -179.0 from the first gene; strong evidence (automated inference based on sequence pattern discovery; high-throughput chip-chip evidence; high-throughput expression microarray evidence). PMID 24699140
    activator when phosphorylated, site tgtcactaaaGTTACCTTATTGAAAcatgattaac at -380.0 from the first gene; strong evidence (automated inference based on sequence pattern discovery; high-throughput chip-chip evidence; high-throughput expression microarray evidence). PMID 24699140
    activator when phosphorylated, site tcacacatttTAAACATAAATGTCActaaagttac at -400.0 from the first gene; strong evidence (automated inference based on sequence pattern discovery; high-throughput chip-chip evidence; high-throughput expression microarray evidence). PMID 24699140
    activator when phosphorylated, site agccttataaCTCACACATTTTAAAcataaatgtc at -411.0 from the first gene; strong evidence (automated inference based on sequence pattern discovery; high-throughput chip-chip evidence; high-throughput expression microarray evidence). PMID 24699140
- cyoA: cyoA, cytochrome bo3 subunit 2
    repressor when phosphorylated, site ctctaatgatAATTATTTGTTAAATaattgtttta at -251.0 from the first gene; strong evidence (automated inference based on sequence pattern discovery; high-throughput chip-chip evidence; high-throughput expression microarray evidence; high-throughput dna affinity purification (dap) sequencing; high-throughput genomic selex-chip evidence). PMID 24699140, 34824476, 30225374
    repressor when phosphorylated, site taatcatgttTACAGTAATGTAACCttcccgtaaa at -69.0 from the first gene; strong evidence (automated inference based on sequence pattern discovery; high-throughput chip-chip evidence; high-throughput expression microarray evidence). PMID 24699140
- dcuA: dcuA, C4-dicarboxylate transporter DcuA
    activator when phosphorylated, site acaatctaatATCAACTTGTTAAAAaacaaggaag at -24.0 from the first gene; strong evidence (automated inference based on sequence pattern discovery; high-throughput chip-chip evidence; high-throughput expression microarray evidence; high-throughput genomic selex-chip evidence). PMID 24699140, 30225374
    activator when phosphorylated, site tgtgagcagtAACTTAAAAATAACAatctaatatc at -46.0 from the first gene; strong evidence (automated inference based on sequence pattern discovery; high-throughput chip-chip evidence; high-throughput expression microarray evidence; high-throughput genomic selex-chip evidence). PMID 24699140, 30225374
- dcuB: dcuB, anaerobic C4-dicarboxylate transporter DcuB
    activator when phosphorylated, site gataacagcaAACAAAACATTAACAtctgcgcagt at -249.0 from the first gene; strong evidence (automated inference based on sequence pattern discovery; high-throughput chip-chip evidence; high-throughput expression microarray evidence). PMID 24699140
    activator when phosphorylated, site accgataaatATCAATAAGATAACAgcaaacaaaa at -267.0 from the first gene; strong evidence (automated inference based on sequence pattern discovery; high-throughput chip-chip evidence; high-throughput expression microarray evidence). PMID 24699140
    activator when phosphorylated, site gcgagggttcACACATGTTATTTACtatccaactt at 3.0 from the first gene; strong evidence (automated inference based on sequence pattern discovery; high-throughput chip-chip evidence; high-throughput expression microarray evidence). PMID 24699140
- dppA: dppA, dipeptide ABC transporter periplasmic binding protein
    activator when phosphorylated, site ttgacgttttCACATTCTGTTGACAgattgtaggt at -184.0 from the first gene; strong evidence (automated inference based on sequence pattern discovery; high-throughput chip-chip evidence; high-throughput expression microarray evidence). PMID 24699140
- fadE: fadE, acyl-CoA dehydrogenase
    repressor when phosphorylated, site aattatattgTAAACATATTGCTAAatgtttttac at -79.0 from the first gene; strong evidence (automated inference based on sequence pattern discovery; high-throughput chip-chip evidence; high-throughput expression microarray evidence; high-throughput genomic selex-chip evidence). PMID 24699140, 30225374
- feoA: feoA, Fe(2+) transport protein A
    repressor when phosphorylated, site attaacaactGAAACCTTAATTAAAcattagccag at -267.0 from the first gene; strong evidence (automated inference based on sequence pattern discovery; high-throughput chip-chip evidence; high-throughput expression microarray evidence; high-throughput genomic selex-chip evidence). PMID 24699140, 30225374
    repressor when phosphorylated, site ccggcaatatTTATCATTTCATTAAcaactgaaac at -287.0 from the first gene; strong evidence (automated inference based on sequence pattern discovery; high-throughput chip-chip evidence; high-throughput expression microarray evidence; high-throughput genomic selex-chip evidence). PMID 24699140, 30225374
- focA: focA, formate channel FocA
    repressor when phosphorylated, site atgctcccttTTAATTAACTGTTTTagcggaggat at -212.0 from the first gene; strong evidence (automated inference based on sequence pattern discovery; high-throughput chip-chip evidence; high-throughput expression microarray evidence; high-throughput genomic selex-chip evidence). PMID 24699140, 30225374
    repressor when phosphorylated, site aaaataattgTAATTATAAGGTTAAatatcggtaa at -292.0 from the first gene; strong evidence (automated inference based on sequence pattern discovery; high-throughput chip-chip evidence; high-throughput expression microarray evidence; high-throughput genomic selex-chip evidence). PMID 24699140, 30225374
    repressor when phosphorylated, site tttgcattaaTAAAATAATTGTAATtataaggtta at -303.0 from the first gene; strong evidence (automated inference based on sequence pattern discovery; high-throughput chip-chip evidence; high-throughput expression microarray evidence; high-throughput genomic selex-chip evidence). PMID 24699140, 30225374
- folE: folE, GTP cyclohydrolase 1
    repressor when phosphorylated, site gtatttgcatAACGATGTTTTAACAtctgctgatg at -162.0 from the first gene; strong evidence (automated inference based on sequence pattern discovery; high-throughput chip-chip evidence; high-throughput expression microarray evidence). PMID 24699140
- fumA: fumA, fumarase A
    repressor when phosphorylated, site tcagtttttgTTAAAAAAGTGTGTAggatattgtt at -88.0 from the first gene; strong evidence (automated inference based on sequence pattern discovery; high-throughput chip-chip evidence; high-throughput expression microarray evidence). PMID 24699140
- gcvB: gcvB, small regulatory RNA GcvB
    activator when phosphorylated, site gatcacactaTGTAACCTATTAGTTtttttaatct at -73.0 from the first gene; strong evidence (automated inference based on sequence pattern discovery; high-throughput chip-chip evidence; high-throughput expression microarray evidence). PMID 24699140
    activator when phosphorylated, site ttaaatgaatTTAACAATTAGATCAcactatgtaa at -93.0 from the first gene; strong evidence (automated inference based on sequence pattern discovery; high-throughput chip-chip evidence; high-throughput expression microarray evidence). PMID 24699140
- glcC: glcC, DNA-binding transcriptional dual regulator GlcC
    repressor when phosphorylated, site taactcaatgTTAAATTGATGTAACataatcactt at -85.0 from the first gene; confirmed evidence (automated inference based on sequence pattern discovery; high-throughput chip-chip evidence; binding of purified proteins; high-throughput expression microarray evidence; gene expression analysis; high-throughput dna affinity purification (dap) sequencing; high-throughput genomic selex-chip evidence). PMID 24699140, 34824476, 30225374
    repressor when phosphorylated, site tcttggttaaCTCAATGTTAAATTGatgtaacata at -92.0 from the first gene; confirmed evidence (automated inference based on similarity to consensus sequences; automated inference based on sequence pattern discovery; high-throughput chip-chip evidence; binding of purified proteins; gene expression analysis; high-throughput expression microarray evidence; high-throughput dna affinity purification (dap) sequencing; high-throughput genomic selex-chip evidence). PMID 14711822, 24699140, 34824476, 30225374
- glpD: glpD, aerobic glycerol 3-phosphate dehydrogenase
    repressor when phosphorylated, site cactctaaaaTGTTTTTTCAATGTTacctaaagcg at -84.0 from the first gene; strong evidence (automated inference based on sequence pattern discovery; high-throughput chip-chip evidence; high-throughput expression microarray evidence). PMID 24699140
- glpE: glpE, thiosulfate sulfurtransferase GlpE
    repressor when phosphorylated, site cgctttaggtAACATTGAAAAAACAttttagagtg at -106.0 from the first gene; strong evidence (automated inference based on sequence pattern discovery; high-throughput chip-chip evidence; gene expression analysis; high-throughput expression microarray evidence). PMID 2403539, 24699140
- kdpA: kdpA, K+ transporting P-type ATPase subunit KdpA
    repressor when phosphorylated, site ttgccattttTATACTTTTTTTACAccccgcccgc at -179.0 from the first gene; strong evidence (automated inference based on sequence pattern discovery; high-throughput chip-chip evidence; high-throughput expression microarray evidence). PMID 24699140
    repressor when phosphorylated, site aattaatactAAACATTAGTTAAATcatggctttt at -212.0 from the first gene; strong evidence (automated inference based on sequence pattern discovery; high-throughput chip-chip evidence; high-throughput expression microarray evidence; high-throughput genomic selex-chip evidence). PMID 24699140, 30225374
    repressor when phosphorylated, site tgtaattaagTTACACAAAAGTTAAattaatacta at -236.0 from the first gene; strong evidence (automated inference based on sequence pattern discovery; high-throughput chip-chip evidence; high-throughput expression microarray evidence; high-throughput genomic selex-chip evidence). PMID 24699140, 30225374
- manA: manA, mannose-6-phosphate isomerase
    activator when phosphorylated, site aacaatatccTACACACTTTTTTAAcaaaaactga at -111.0 from the first gene; strong evidence (automated inference based on sequence pattern discovery; high-throughput chip-chip evidence; high-throughput expression microarray evidence). PMID 24699140
- mdh: mdh, malate dehydrogenase
    repressor when phosphorylated, site aaattaattgTTATCAAATTGATGTtgttttggct at -245.0 from the first gene; strong evidence (automated inference based on sequence pattern discovery; high-throughput chip-chip evidence; high-throughput expression microarray evidence; high-throughput genomic selex-chip evidence). PMID 24699140, 30225374
    repressor when phosphorylated, site tgcttaaaagTAAATTAATTGTTATcaaattgatg at -256.0 from the first gene; strong evidence (automated inference based on sequence pattern discovery; high-throughput chip-chip evidence; high-throughput expression microarray evidence; high-throughput genomic selex-chip evidence). PMID 24699140, 30225374
- micF: micF, small regulatory RNA MicF
    activator when phosphorylated, site ttgttaactaTTTCACAAATAATTAacatccgcat at 165.0 from the first gene; strong evidence (automated inference based on sequence pattern discovery; high-throughput chip-chip evidence; high-throughput expression microarray evidence; high-throughput dna affinity purification (dap) sequencing; high-throughput genomic selex-chip evidence). PMID 24699140, 34824476, 30225374
    activator when phosphorylated, site ttcgcgaagtTTTAACAGGTCATAAacacgaatgc at 390.0 from the first gene; strong evidence (automated inference based on sequence pattern discovery; high-throughput chip-chip evidence; high-throughput expression microarray evidence). PMID 24699140
- msrB: msrB, methionine sulfoxide reductase B
    repressor when phosphorylated, site tatttgttagTGAATAAAAGGTTGCctgtaaaatt at -311.0 from the first gene; strong evidence (automated inference based on sequence pattern discovery; high-throughput chip-chip evidence; high-throughput expression microarray evidence). PMID 24699140
    repressor when phosphorylated, site ccagttggtgTTAATGTTTTGTTAGaatcagtcac at -53.0 from the first gene; strong evidence (automated inference based on sequence pattern discovery; high-throughput chip-chip evidence; high-throughput expression microarray evidence). PMID 24699140
    repressor when phosphorylated, site gaaatcaacgGTTGAAAAAACGATTcagcaactta at 416.0 from the first gene; strong evidence (automated inference based on sequence pattern discovery; high-throughput chip-chip evidence; high-throughput expression microarray evidence). PMID 24699140
- nudE: nudE, ADP-sugar diphosphatase NudE
    repressor when phosphorylated, site tacataaatgTAAATAACATGCAATtcacattgcc at -73.0 from the first gene; strong evidence (automated inference based on sequence pattern discovery; high-throughput chip-chip evidence; high-throughput expression microarray evidence). PMID 24699140
    repressor when phosphorylated, site tttattaagtTACATAAATGTAAATaacatgcaat at -83.0 from the first gene; strong evidence (automated inference based on sequence pattern discovery; high-throughput chip-chip evidence; high-throughput expression microarray evidence). PMID 24699140
- nupC: nupC, nucleoside:H+ symporter NupC
    activator when phosphorylated, site attcaactgcTTGTTATCGAAGTGTtactggcgtg at 116.0 from the first gene; strong evidence (automated inference based on sequence pattern discovery; high-throughput chip-chip evidence; high-throughput expression microarray evidence). PMID 24699140
    activator when phosphorylated, site gcaaaaaaatTCGTATCCGTTATGTtattcaactg at 90.0 from the first gene; strong evidence (automated inference based on sequence pattern discovery; high-throughput chip-chip evidence; high-throughput expression microarray evidence). PMID 24699140
- oppA: oppA, oligopeptide ABC transporter periplasmic binding protein
    activator when phosphorylated, site agagaattgcTTAACAATTTTGCAAaatgtattgg at -317.0 from the first gene; strong evidence (automated inference based on sequence pattern discovery; high-throughput chip-chip evidence; high-throughput expression microarray evidence). PMID 24699140
    activator when phosphorylated, site tccctaaataATAATCAATTGTTAAattattgtgc at -474.0 from the first gene; strong evidence (automated inference based on sequence pattern discovery; high-throughput chip-chip evidence; high-throughput expression microarray evidence). PMID 24699140
- osmY: osmY, osmotically inducible protein Y
    repressor when phosphorylated, site tgatctatatTTAACAAAGTGATGAcatttctgac at -244.0 from the first gene; strong evidence (automated inference based on sequence pattern discovery; high-throughput chip-chip evidence; high-throughput expression microarray evidence). PMID 24699140
    repressor when phosphorylated, site tatcccgagcGGTTTCAAAATTGTGatctatattt at -267.0 from the first gene; strong evidence (automated inference based on sequence pattern discovery; high-throughput chip-chip evidence; high-throughput expression microarray evidence). PMID 24699140
- pepN: pepN, aminopeptidase N
    repressor when phosphorylated, site cgcggtgtatGTTATAAAAATGTAGcaataaaggc at -114.0 from the first gene; strong evidence (automated inference based on sequence pattern discovery; high-throughput chip-chip evidence; high-throughput expression microarray evidence). PMID 24699140
- phoH: phoH, ATP-binding protein PhoH
    repressor when phosphorylated, site ggtgttttatAGTTAAATATAAGTAaatatattgt at -102.0 from the first gene; strong evidence (automated inference based on sequence pattern discovery; high-throughput chip-chip evidence; high-throughput expression microarray evidence; high-throughput genomic selex-chip evidence). PMID 24699140, 30225374
    repressor when phosphorylated, site gttaaatataAGTAAATATATTGTTgcaataaatg at -91.0 from the first gene; strong evidence (automated inference based on sequence pattern discovery; high-throughput chip-chip evidence; high-throughput expression microarray evidence; high-throughput genomic selex-chip evidence). PMID 24699140, 30225374
- pldA: pldA, outer membrane phospholipase A
    activator when phosphorylated, site acacttcattGGTTAATGAAATGTTgattttatgc at -138.0 from the first gene; strong evidence (automated inference based on sequence pattern discovery; high-throughput chip-chip evidence; high-throughput expression microarray evidence; high-throughput genomic selex-chip evidence). PMID 24699140, 30225374
    activator when phosphorylated, site atattcacctTATCAATAATTCGTTacggagaaca at -24.0 from the first gene; strong evidence (automated inference based on sequence pattern discovery; high-throughput chip-chip evidence; high-throughput expression microarray evidence). PMID 24699140
